Pathway figure: Engeletin alleviates doxorubicin-induced cardiotoxicity via the AMPK pathway in mice
Paper: Engeletin alleviates doxorubicin-induced cardiotoxicity via the AMPK pathway in mice. Xin Chen, et al. Front Pharmacol. 2026 Feb 26;17(NA). PMC12979110, F7
Possible Homo sapiens genes, matched automatically to the figure's text: PRKAA1, PRKAA2, PRKAB1, PRKAB2, PRKAG1, PRKAG2, PRKAG3, IL6, TNF

Caption: Revealing the mechanistic pathways underlying the cardioprotective effects of ENG against DOX-induced cardiotoxicity
